7alpha-hydroxy-3-oxochol-4-enoyl-CoA hydro-lyase (3-oxochola-4,6-dienoyl-CoA-forming)
KEGG reaction R11566

[Equation]
7alpha-Hydroxy-3-oxochol-4-en-24-oyl-CoA <=> 3-Oxochola-4,6-dien-24-oyl-CoA + H2O

[Compounds]
* H2O (C00001, H2O)
* 7alpha-Hydroxy-3-oxochol-4-en-24-oyl-CoA (C21471, C45H70N7O19P3S)
* 3-Oxochola-4,6-dien-24-oyl-CoA (C21472, C45H68N7O18P3S)

[Substrate-product pairs]
* 7alpha-Hydroxy-3-oxochol-4-en-24-oyl-CoA / 3-Oxochola-4,6-dien-24-oyl-CoA (RC02072)

[Enzymes]
* bile-acid 7alpha-dehydratase (EC 4.2.1.106)

[Orthologs]
* bile-acid 7alpha-dehydratase (baiE, K15872)
